glycosaminoglycan degradation  locus of Capnocytophaga canimorsus (PUL0397)

Experimentally studied polysaccharide utilization locus (dbCAN-PUL).
Substrate: glycosaminoglycan
Direction: degradation 
Organism: Capnocytophaga canimorsus
Genome: CP002113.1, 931942-940427
Loci: Ccan_08700–Ccan_08740
Evidence: gene deletion mutant and growth assay
PMID: 21762219
CAZyme families: GH18
Paper: The genome and surface proteome of Capnocytophaga canimorsus reveal a key role of glycan foraging systems in host glycoproteins deglycosylation. 21762219, Mol Microbiol. 2011 Aug;81(4):1050-60. doi: 10.1111/j.1365-2958.2011.07750.x. Epub 2011 Jul 18.

Capnocytophaga canimorsus are commensal Gram-negative bacteria from dog's mouth that cause rare but dramatic septicaemia in humans. C. canimorsus have the unusual property to feed on cultured mammalian cells, including phagocytes, by harvesting the glycan moiety of cellular glycoproteins. To understand the mechanism behind this unusual property, the genome of strain Cc5 was sequenced and analysed. In addition, Cc5 bacteria were cultivated onto HEK 293 cells and the surface proteome was determined. The genome was found to encode many lipoproteins encoded within 13 polysaccharide utilization loci (PULs) typical of the Flavobacteria-Bacteroides group. PULs encode surface exposed feeding complexes resembling the archetypal starch utilization system (Sus). The products of at least nine PULs were detected among the surface proteome and eight of them represented more than half of the total peptides detected from the surface proteome. Systematic deletions of the 13 PULs revealed that half of these Sus-like complexes contributed to growth on animal cells. The complex encoded by PUL5, one of the most abundant ones, was involved in foraging glycans from glycoproteins. It was essential for growth on cells and contributed to survival in mice. It thus represents a fitness factor during infection.

Genes in order:

Ccan_08700, 1-3123 (+): transporter, TC 1.B.14.6.13
Ccan_08710, 3146-4783 (+): transporter, TC 8.A.46.2.2
Ccan_08720, 4804-6141 (+): CAZyme, GH18
Ccan_08730, 6148-7473 (+): Conserved putative Pappalysin-1
Ccan_08740, 7485-8486 (+): Putative exported protein